MNXR119717: reaction in the MetaNetX namespace

Reaction: cytosyl-4'-amino-beta-D-glucuronate (MNXM148178) + a deaminated amine donor = cytosyl-4'-dehydro-beta-D-glucuronate (MNXM148179) + an aminated amino group donor (MNXM4466)
Not balanced or not checked.
Compounds:
- cytosyl-4'-amino-beta-D-glucuronate (MNXM148178; metacycM:CPD-17162), C10H14N4O6, charge 0, SMILES NC1=NC(=O)N([C@@H]2O[C@H](C(=O)[O-])[C@@H]([NH3+])[C@H](O)[C@H]2O)C=C1
- a deaminated amine donor (named as in the source reaction)
- cytosyl-4'-dehydro-beta-D-glucuronate (MNXM148179; metacycM:CPD-17161), C10H10N3O7, charge -1, SMILES NC1=NC(=O)N([C@@H]2O[C@H](C(=O)[O-])C(=O)[C@H](O)[C@H]2O)C=C1
- an aminated amino group donor (MNXM4466; metacycM:Aminated-Amine-Donors), H6N*, charge 1, SMILES [H][*]([H])([H])[N+]([H])([H])[H]
EC numbers: 2.6.1

The same reaction in each source database:
- MetaCyc RXN-15929: cytosyl-4'-dehydro-beta-D-glucuronate + an aminated amino group donor => cytosyl-4'-amino-beta-D-glucuronate + a deaminated amino group donor
- ModelSEED rxn47588: Aminated-Amine-Donors + cytosyl-4'-dehydro-beta-D-glucuronate = Deaminated-Amine-Donors + cytosyl-4'-amino-beta-D-glucuronate
